Tropane, piperidine and pyridine alkaloid biosynthesis (KEGG pathway)

76 reactions in ModelSEED biochemistry, ordered through shared intermediates.

1. 2 Putrescine <=> NH3 + Homospermidine
  putrescine:putrescine 4-aminobutyltransferase (ammonia-forming), rxn00015; EC 2.5.1.44
2. Homospermidine => Trachelanthamidine
  R06724, rxn04555
3. Trachelanthamidine => Retronecine
  R06725, rxn04556
4. 2 L-Isoleucine + Retronecine <=> Senecionine
  R06726, rxn04557
5. NADPH + O2 + H+ + Senecionine => H2O + NADP + Senecionine N-oxide
  senecionine,NADPH:oxygen oxidoreductase (N-oxide-forming), rxn05101; EC 1.14.13.101
6. H2O + NAD + L-Lysine <=> NADH + NH3 + H+ + Allysine
  L-Lysine:NAD+ 6-oxidoreductase (deaminating), rxn00309; EC 1.4.1.18; dG'0 9.5 +/- 0.6 kcal/mol (eQuilibrator)
7. H2O + H+ + delta1-Piperideine-6-L-carboxylate <=> Allysine
  (S)-2-Amino-6-oxohexanoate hydro-lyase (spontaneous), rxn01664; EC 1.4.1.18
8. H2O + O2 + L-Lysine => NH3 + H2O2 + 2-Oxo-6-aminocaproate
  L-lysine:oxygen 2-oxidoreductase (deaminating), rxn00310; EC 1.4.3.14
9. 2-Oxo-6-aminocaproate => H2O + H+ + delta1-Piperideine-2-carboxylate
  R04175, rxn02916
10. NAD + L-Pipecolate <=> NADH + 2 H+ + delta1-Piperideine-2-carboxylate
  L-Pipecolate:NAD+ 2-oxidoreductase, rxn01578; EC 1.5.1.1, 1.5.1.21; dG'0 3.0 +/- 1.6 kcal/mol (dGPredictor)
11. NADP + L-Pipecolate <=> NADPH + 2 H+ + delta1-Piperideine-2-carboxylate
  L-Pipecolate:NADP+ 2-oxidoreductase, rxn01579; EC 1.5.1.1, 1.5.1.21; dG'0 2.8 +/- 0.3 kcal/mol (openTECR)
12. L-Lysine + H+ => CO2 + Cadaverine
  L-lysine carboxy-lyase (cadaverine-forming), rxn00322; EC 4.1.1.18
13. H2O + O2 + Cadaverine => NH3 + H2O2 + 5-Aminopentanal
  primary-amine oxidase, rxn04571; EC 1.4.3.21
14. 5-Aminopentanal <=> H2O + Piperideine
  rxn04572, rxn04572
15. H+ + Niacin + Piperideine => CO2 + Anabasine
  R05128, rxn03477
16. Pyruvate + L-Phenylalanine <=> L-Alanine + Phenylpyruvate
  L-phenylalanine:pyruvate aminotransferase, rxn00491; EC 2.6.1.58; dG'0 -0.1 +/- 0.5 kcal/mol (eQuilibrator)
17. 2-Oxoglutarate + L-Phenylalanine <=> L-Glutamate + Phenylpyruvate
  L-Phenylalanine:2-oxoglutarate aminotransferase, rxn00493; EC 2.6.1.1, 2.6.1.5, 2.6.1.57, 2.6.1.58, 2.6.1.9; dG'0 -0.0 +/- 0.0 kcal/mol (openTECR)
18. NAD + PLCT <=> NADH + H+ + Phenylpyruvate
  Phenyllactate:NAD+ oxidoreductase, rxn00997; EC 1.1.1.222, 1.1.1.237
19. NADP + PLCT <=> NADPH + H+ + Phenylpyruvate
  Phenyllactate:NADP+ oxidoreductase, rxn00998; EC 1.1.1.222, 1.1.1.237
20. S-Adenosyl-L-methionine + Putrescine <=> S-Adenosyl-homocysteine + H+ + N-Methylputrescine
  S-Adenosyl-L-methionine:putrescine N-methyltransferase, rxn00854; EC 2.1.1.53
21. O2 + N-Methylputrescine => NH3 + H2O2 + 1-Methylpyrrolinium
  primary-amine oxidase, rxn02828; EC 1.4.3.21
22. H+ + Niacin + 1-Methylpyrrolinium => CO2 + Nicotine
  R02861, rxn02053
23. Nicotine => Nornicotine
  R06738, rxn04569
24. H2O + Atropine => H+ + Tropine + Tropate
  Atropine acylhydrolase, rxn02542; EC 3.1.1.10; dG'0 -7.2 +/- 0.6 kcal/mol (eQuilibrator)
25. NADP + Tropine <=> NADPH + H+ + Tropinone
  pseudotropine:NADP+ 3-oxidoreductase, rxn02033; EC 1.1.1.206; dG'0 2.1 +/- 0.4 kcal/mol (eQuilibrator)
26. NADPH + H+ + Tropinone <=> NADP + Pseudotropine
  pseudotropine:NADP+ 3-oxidoreductase, rxn04565; EC 1.1.1.236; dG'0 -2.1 +/- 0.4 kcal/mol (eQuilibrator)
27. Pseudotropine => Calystegin A3
  R06737, rxn04568
28. N-Methylpelletierine => Pelletierine
  R05131, rxn03480
29. Piperideine + Pelletierine <=> Anapheline
  R05130, rxn03479
30. AMP + Pseudoecgonyl-CoA => ATP + CoA + Pseudoecgonine
  R06731, rxn04562; EC 6.2.1.-
31. Ecgonine <=> Pseudoecgonine
  R06730, rxn04561; EC 5.1.-.-; dG'0 0.0 +/- 0.0 kcal/mol (eQuilibrator)
32. Hygrine => 1-Methylpyrrolinium
  R06732, rxn04563
33. 1-Methylpyrrolinium => Methyl ecgonine
  R08429, rxn15735
34. H2O + Methyl ecgonine <=> H+ + Methanol + Ecgonine
  R06729, rxn04560; EC 3.1.1.-
35. Hygrine <=> 2 H+ + Tropinone
  R06733, rxn04564
36. Anatalline => Anabasine
  R06743, rxn04574
37. 3 H+ + delta1-Piperideine-6-L-carboxylate <=> L-Pipecolate
  R08414, rxn12064
38. 1-Indolizidinone => L-Pipecolate
  R08415, rxn12065
39. 1-Indolizidinone => Swainsonine
  R08416, rxn12066
40. 1-Indolizidinone => Slaframine
  R08417, rxn12067
41. (-)-Sedamine => (E)-Cinnamate + Piperideine
  R08422, rxn12072
42. H2O + Acetoacetyl-CoA + Piperideine => CoA + CO2 + Pelletierine
  R05129, rxn03478
43. Lobeline => 2 H+ + Lobelanine
  R08424, rxn12074; dG'0 -7.2 +/- 0.5 kcal/mol (eQuilibrator)
44. CoA + Lobelanine => (E)-Cinnamate + Benzoyl-CoA + Piperideine
  R08423, rxn12073
45. H2O + (E)-Cinnamate <=> Tropate
  rxn04575, rxn04575
46. N-Methylpelletierine <=> 2 H+ + Pseudopelletierine
  R08425, rxn12075
47. Cuskhygrine => 1-Methylpyrrolinium
  R08427, rxn12077
48. Anatalline => (-)-Anabasine
  R06743, rxn15638
49. 3,6-Dihydropyridine => 3,6-Dihydronicotinic acid
  R09051, rxn15921
50. 3,6-Dihydronicotinic acid => 2 H+ + Niacin
  R08426, rxn12076
51. H+ + Niacin + Piperideine => CO2 + (-)-Anabasine
  R05128, rxn15519
52. L-Phenylalanine => Tropate
  unnamed reaction, rxn39766
53. O2 + 2-Oxoglutarate + (6S)-Hydroxyhyoscyamine => H2O + CO2 + Succinate + H+ + Scopolamine
  (6S)-6-Hydroxyhyoscyamine,2-oxoglutarate oxidoreductase (epoxide-forming), rxn02654; EC 1.14.11.14, 1.14.20.13
54. O2 + 2-Oxoglutarate + Daturine => CO2 + Succinate + (6S)-Hydroxyhyoscyamine
  L-Hyoscyamine,2-oxoglytarate:oxygen oxidoreductase ((6S)-hydroxylating), rxn02702; EC 1.14.11.11
55. Piperidine + (E,E)-Piperoyl-CoA <=> CoA + H+ + Piperine
  (E,E)-Piperoyl-CoA:piperidine N-piperoyltransferase, rxn02805; EC 2.3.1.145
56. 13-Hydroxylupinine + Tiglyl-CoA <=> CoA + (+)-13alpha-Tigloyloxylupanine
  (E)-2-Methylcrotonoyl-CoA :13-hydroxylupinine O-2-methylcrotonoyltransferase, rxn02935; EC 2.3.1.93; dG'0 0.2 +/- 0.6 kcal/mol (eQuilibrator)
57. H2O + Cocaine => H+ + Benzoate + Methyl ecgonine
  cocaine benzoylhydrolase, rxn04559; EC 3.1.1.1, 3.1.1.84; dG'0 -7.2 +/- 0.6 kcal/mol (eQuilibrator)
58. Benzoyl-CoA + Methyl ecgonine <=> CoA + Cocaine
  R08430, rxn15736; EC 2.3.1.-; dG'0 0.2 +/- 0.6 kcal/mol (eQuilibrator)
59. PLCT + (E)-Cinnamoyl-CoA <=> H+ + (E)-Cinnamate + (R)-Phenyllactyl-CoA
  (E)-cinnamoyl-CoA:(R)-phenyllactate CoA-transferase, rxn07603; EC 2.8.3.17
60. Tropine + (R)-Phenyllactyl-CoA <=> CoA + Littorine
  (R)-phenyllactyl-CoA:tropine O-phenyllactyltransferase, rxn39900; dG'0 0.2 +/- 0.6 kcal/mol (eQuilibrator)
61. Littorine => Tropine + PLCT
  (R)-phenyllactyl-CoA:tropine O-phenyllactyltransferase, rxn12079; EC 2.3.1.-
62. Acetyl-CoA + Tropine <=> CoA + Acetyltropine
  acetyl-CoA:tropine O-acetyltransferase, rxn14332; EC 2.3.1.185; dG'0 1.7 +/- 0.6 kcal/mol (eQuilibrator)
63. Cadaverine => Lupinine
  R08418, rxn12068
64. Cadaverine <=> Sparteine
  R08419, rxn12069
65. Sparteine => Cytisine
  R08420, rxn12070
66. Littorine <=> Daturine
  R08434, rxn12081; dG'0 1.0 +/- 0.1 kcal/mol (eQuilibrator)
67. O2 + 2-Oxoglutarate + Daturine => CO2 + Succinate + Anisodamine
  L-Hyoscyamine,2-oxoglytarate:oxygen oxidoreductase ((6S)-hydroxylating), rxn15429; EC 1.14.11.11
68. O2 + 2-Oxoglutarate + Anisodamine => H2O + CO2 + Succinate + H+ + Scopolamine
  (6S)-6-Hydroxyhyoscyamine,2-oxoglutarate oxidoreductase (epoxide-forming), rxn15422; EC 1.14.11.14
69. Acetyl-CoA + Pseudotropine <=> CoA + Acetylpseudotropine
  acetyl-CoA:pseudotropine O-acetyltransferase, rxn14287; EC 2.3.1.186; dG'0 1.7 +/- 0.6 kcal/mol (eQuilibrator)
70. Nicotine => (+)-Nornicotine
  R06738, rxn15637
71. H+ + Niacin + 3,6-Dihydropyridine => CO2 + Anatabine
  R06779, rxn15639
72. 4 Pyruvate + 3 Cadaverine => 3 H2O + 4 L-Alanine + H+ + 17-Oxosparteine
  R09048, rxn15918
73. 17-Oxosparteine <=> Lupanine
  R09049, rxn15919; dG'0 0.0 +/- 0.0 kcal/mol (eQuilibrator)
74. Lupanine => 13-Hydroxylupinine
  R09050, rxn15920
75. 2 H+ + Piperideine <=> Piperidine
  R09052, rxn15922
76. Cinnamoyl-CoA + PLCT <=> (E)-Cinnamate + (R)-Phenyllactyl-CoA
  (E)-cinnamoyl-CoA:(R)-phenyllactate CoA-transferase, rxn39862